Organism: Escherichia coli K-12 MG1655
General function: integral component of membrane

## Gene Ontology
Function: integral component of membrane

Protein: Uncharacterized protein YoaI (yoaI, b1788, UniProt P76239)